SERPINA5 (serpin peptidase inhibitor, clade A (alpha-1 antiproteinase, antitrypsin), member 5)
Signalling relations curated in SPIKE. Organism: Homo sapiens.

- Downstream: SERPINA5 inhibits (-) F2. Extracted automatically from Kegg XML filespath:hsa04610
- Interacts with: COPS6 (IP) [PMID 16169070]; FGG (IP) [PMID 16189514]; PLAT (IP) [PMID 16189514]; PLAU (IP) [PMID 16189514]; KLK2 (IP) [PMID 16189514]; PROC (IP) [PMID 16189514]; KLK1 (IP) [PMID 16189514]; KLK3 (IP) [PMID 16189514]